Compound: CP 339818
KEGG compound C13847

[Properties]
Formula: C21H24N2
Exact mass: 304.1939
Mol weight: 304.4287

[Cross-references]
PubChem: 854092
ChEBI: 34602
NIKKAJI: J797.665H
